Pathway figure: Outline of T-cell development pathway from bone marrow to the thymus
Paper: A New Avenue to Cure Cancer by Turning Adaptive Immune T Cells to Innate Immune NK Cells via Reprogramming. Dong-Ming Su, et al. J Mol Cell Biol. 2010 Oct;2(5):237-239. PMC2952389, Figure 1
Text mining of the figure suggests these Homo sapiens genes: CD4, TF, CD44, CD48, RUNX3, BCL11B

Caption: Outline of T-cell development pathway from bone marrow to the thymus. Lympho-hematopoietic progenitor cells leave the bone marrow for the thymus. Intrathymic T-cell development includes starting with none of CD4 and CD8 markers (double negative, DN), then gaining both CD4 and CD8 (double positive, DP), to losing one of them (single positive, SP). In the DN stage, there are four subsets: DN1, DN2, DN3, and DN4, based on the gain and loss of CD44 and/or CD25. DN1 contains CD117+ and CD117− subsets. The figure shows CD117+ DN1, which is the canonical subset giving rise to DN2. Expression of Bcl11b gene was shown to be increased from DN2 to DN3 stage and subsequently maintained at a high level based on the Li et al.'s paper (2010).
